MNXR205493: reaction in the MetaNetX namespace

Reaction: (2E,11Z)-eicosadienoyl-CoA + 4 H(+) + H2O = 3-Hydroxyicos-11-enoyl-CoA
Mass and charge balanced.
Compounds:
- (2E,11Z)-eicosadienoyl-CoA (MNXM145820; chebi:76388), C41H66N7O17P3S, charge -4, SMILES CCCCCCCC/C=C\CCCCCCC/C=C/C(=O)SCCNC(=O)CCNC(=O)[C@H](O)C(C)(C)COP(=O)([O-])OP(=O)([O-])OC[C@H]1O[C@@H](N2C=NC3=C2N=CN=C3N)[C@H](O)[C@@H]1OP(=O)([O-])[O-]
- H(+) (MNXM1; mnx:PROTON), H, charge 1, SMILES [H+]
- H2O (WATER; mnx:WATER), H2O, charge 0, SMILES [H]O[H]
- 3-Hydroxyicos-11-enoyl-CoA (MNXM1554444; hmdb:HMDB0301349), C41H72N7O18P3S, charge 0, SMILES CCCCCCCCC=CCCCCCCCC(O)CC(=O)SCCNC(=O)CCNC(=O)C(O)C(C)(C)COP(=O)(O)OP(=O)(O)OCC1OC(N2C=NC3=C(N)N=CN=C32)C(O)C1OP(=O)(O)O

The same reaction in each source database:
- VMH HMR_3223: Water + trans,cis-2,11-eicosadienoyl-CoA => 3(S)-hydroxy-11-cis-eicosenoyl-CoA
- VMH HMR_3339: Water + trans,cis-2,11-eicosadienoyl-CoA => 3(S)-hydroxy-11-cis-eicosenoyl-CoA
- VMH RE3228C: 3(S)-hydroxy-11-cis-eicosenoyl-CoA => Water + trans,cis-2,11-eicosadienoyl-CoA
- VMH RE3228R: 3(S)-hydroxy-11-cis-eicosenoyl-CoA => Water + trans,cis-2,11-eicosadienoyl-CoA
